Tricarboxylate transport protein (CTP1, YBR291C, UniProt P38152); also called Citrate transport protein, CTP

Organism: Saccharomyces cerevisiae S288C
Location: Mitochondrion inner membrane; Multi-pass membrane protein
General function: Involved in binding
Specific function: Transport of citrate across inner mitochondrial membrane

Metabolites
Isocitric acid; Citric acid; Phosphoenolpyruvic acid; (S)-Malic acid

Gene Ontology
Component: organelle membrane; organelle inner membrane; mitochondrial inner membrane; cell part; membrane
Function: binding
Process: transport; transmembrane transport; establishment of localization

References
PMID 7876161, PMID 8091861, PMID 7813418